Reaction: alpha-D-glucosamine 6-phosphate [side 1] = alpha-D-glucosamine 6-phosphate [side 2]
Mass and charge balanced. Transport between compartments.

The same reaction in each source database:
- BiGG: D-Glucosamine 6-phosphate [model boundary] = D-Glucosamine 6-phosphate [extracellular]
- BiGG: D-Glucosamine 6-phosphate [cytosol] = D-Glucosamine 6-phosphate [extracellular]
- BiGG: D-Glucosamine 6-phosphate [periplasm] = D-Glucosamine 6-phosphate [extracellular]
- ModelSEED: D-Glucosamine phosphate [outside] = D-Glucosamine phosphate [inside]
- ModelSEED: D-Glucosamine phosphate [inside] = D-Glucosamine phosphate [outside]

Names: D-Glucosamine 6-phosphate exchange; D glucosamine 6 phosphate reversible uniport; D-glucosamine 6-phosphate transport via diffusion (extracellular to periplasm); Transport of D-glucosamine 6-phosphate, extracellular; D-Glucosamine 6-phosphate transport via phosphate antiport; D-glucosamine 6-phosphate reversible uniport; D-glucosamine 6-phosphate transport via diffusion; Transport of D-glucosamine 6-phosphate; U221; GAMAN6Ptex; D-Glucosamine 6-phosphate transport via phosphate antiport (periplasm); GAM6Pt6_2pp

Source identifiers: BiGG EX_gam6p_e, BiGG GAM6Pt, BiGG GAMAN6Ptex, ModelSEED rxn05568, ModelSEED rxn08591, ModelSEED rxn13642
MetaNetX MNXR188089
